Relations of Homo sapiens CSNK2A1 in NCI Pathway Interaction Database, through Pathway Commons
Pathway Commons derived these pairs by rule from the database's reactions. Any PMIDs belong to those reactions, and may not test the pair.

CSNK2A1 controls phosphorylation of JUN [PMID 1516134, 1846781, 7600582, 7744008, 7992057, 9184210 and 38 more].